Relations of Homo sapiens BMS1P4-AGAP5 in Comparative Toxicogenomics Database, through Pathway Commons

BMS1P4-AGAP5 is affected by acrylamide [PMID 32763439].